An enzyme

Reaction:
  2 thiosulfate + 2 ferricytochrome c = tetrathionate + 2 ferrocytochrome c

Reactions in KEGG:
  2 Thiosulfate + 2 Ferricytochrome c <=> Tetrathionate + 2 Ferrocytochrome c (R00029)

Substrates:
  thiosulfate; ferricytochrome c

Products:
  tetrathionate; ferrocytochrome c

Pathways:
  Sulfur metabolism (map00920)
  Metabolic pathways (map01100)
  Microbial metabolism in diverse environments (map01120)
  Sulfur cycle (map01320)

This enzyme is thiosulfate dehydrogenase.
EC 1.8.2.2
Class: Oxidoreductases > Acting on a sulfur group of donors > With a cytochrome as acceptor
Systematic name: thiosulfate:ferricytochrome-c oxidoreductase
Also called: tsdA (gene name); tetrathionate synthase; thiosulfate oxidase; thiosulfate-oxidizing enzyme; thiosulfate-acceptor oxidoreductase

Comment:
  The enzyme catalyses the reversible formation of a sulfur-sulfur bond between the sulfane atoms of two thiosulfate molecules, yielding tetrathionate and releasing two electrons. In many bacterial species the enzyme is a diheme c-type cytochrome. In a number of organisms, including Thiomonas intermedia and Sideroxydans lithotrophicus, a second diheme cytochrome (TsdB) acts as the electron acceptor. However, some organisms, such as Allochromatium vinosum, lack TsdB. The electron acceptor in these organisms may be the high-potential iron-sulfur protein (HiPIP).

Orthologs:
  thiosulfate dehydrogenase (tsdA, K19713)

History:
  EC 1.8.2.2 created 1990

References:
  Lu et al. Cellular location and partial purification of the 'thiosulphate-oxidizing enzyme' and 'trithionate hydrolase' from Thiobacillus tepidarius. J Gen Microbiol 134:877-885 (1988)
  Fukumori et al. A high-potential nonheme iron protein (HiPIP)-linked, thiosulfate-oxidizing enzyme derived from Chromatium vinosum. Curr Microbiol 3:117-120 (1979)
  Liu YW et al. Tetrathionate stimulated growth of Campylobacter jejuni identifies a new type of  bi-functional tetrathionate reductase (TsdA) that is widely distributed in bacteria. Mol Microbiol 88:173-88 (2013) PMID:23421726
  Brito JA et al. Thiosulfate dehydrogenase (TsdA) from Allochromatium vinosum: structural and functional insights into thiosulfate oxidation. J Biol Chem 290:9222-38 (2015) PMID:25673691
  Kurth JM et al. Electron Accepting Units of the Diheme Cytochrome c TsdA, a Bifunctional Thiosulfate Dehydrogenase/Tetrathionate Reductase. J Biol Chem 291:24804-24818 (2016) PMID:27694441
